Design and mechanism of “NCTD-C12 + lomi” nanoparticle to robust CCL4 production via Wnt/Beta-Catenin signaling pathway suppression
Co-encapsulation of norcantharidin prodrugs and lomitapide in nanoparticles to regulate CCL4 expression by inhibiting Wnt/β-catenin pathway for improved anti-tumor immunotherapy. Feng Zhao, et al. J Nanobiotechnology. 2025;23(NA). PMC12093795, F1

Design and mechanism of “NCTD-C12 + lomi” nanoparticle to robust CCL4 production via Wnt/β-Catenin signaling pathway suppression.(A) Construction of the nano drug delivery system. This panel illustrates the assembly of a nanoscale drug delivery system, which encapsulates two distinct therapeutic agents within a single nanocarrier. (B) Regulation of chemokine CCL4 expression via Wnt/β-Catenin signaling pathway modulation. In the nanocarrier system, the encapsulated drugs act synergistically to inhibit the activity of the PP2A protein, leading to a coordinated downregulation of the Wnt/β-Catenin signaling pathway. This synergistic inhibition is correlated with an elevated expression of chemokine CCL4, suggesting a potentiated therapeutic response due to the nanoparticle delivery approach. In contrast, when the two drugs are administered in their free state, they do not exhibit a synergistic effect on the inhibition of PP2A protein or the downregulation of the Wnt/β-Catenin signaling pathway. The lack of synergy results in a lower expression of CCL4, indicating a diminished therapeutic impact compared to the nanoparticle-mediated delivery. Created in https://BioRender.com
